Pathway: ppGpp biosynthesis
Organism: Salmonella dublin (strain CT_02021853)

Class: Purine metabolism

Sub-pathway: ppGpp from GTP
Step 2 of 2: Guanosine-5'-triphosphate,3'-diphosphate pyrophosphatase, gene gppA (SeD_A4302), UniProt B5FN73, EC 3.6.1.40
  guanosine 3'-diphosphate 5'-triphosphate + H2O = guanosine 3',5'-bis(diphosphate) + phosphate + H(+) [RHEA:13073]
  Function: Catalyzes the conversion of pppGpp to ppGpp. Guanosine pentaphosphate (pppGpp) is a cytoplasmic signaling molecule which together with ppGpp controls the 'stringent response', an adaptive process that allows bacteria to respond to amino acid starvation, resulting in the coordinated regulation of numerous cellular activities.
  Evidence for the pathway: by sequence model
